# L-asparagine:tRNA(Asn) ligase (AMP-forming)
KEGG reaction R03648

[Equation]
ATP + L-Asparagine + tRNA(Asn) <=> AMP + Diphosphate + L-Asparaginyl-tRNA(Asn)

[Compounds]
ATP (C00002, C10H16N5O13P3)
Diphosphate (C00013, H4P2O7)
AMP (C00020, C10H14N5O7P)
L-Asparagine (C00152, C4H8N2O3)
tRNA(Asn) (C01637)
L-Asparaginyl-tRNA(Asn) (C03402, C14H23N2O12PR2(C5H8O6PR)n)

[Substrate-product pairs]
tRNA(Asn) / L-Asparaginyl-tRNA(Asn) (RC00055)
L-Asparagine / L-Asparaginyl-tRNA(Asn) (RC00523)

[Pathways]
Aminoacyl-tRNA biosynthesis (map00970)

[Enzymes]
asparagine---tRNA ligase (EC 6.1.1.22)

[Orthologs]
asparaginyl-tRNA synthetase (NARS, asnS, K01893): human NARS1, NARS2; budding yeast SLM5, DED81; Arabidopsis SYNC3, NS2, NS1, SYNC1; E. coli asnS

[Cross-references]
RHEA: 11183
